EC 2.1.1.264: 23S rRNA (guanine2069-N7)-methyltransferase (BRENDA)
Reaction: S-adenosyl-L-methionine + guanine2069 in 23S rRNA = S-adenosyl-L-homocysteine + N7-methylguanine2069 in 23S rRNA
Class: Transferases > Transferring one-carbon groups > Methyltransferases
Synonyms: 3S rRNA m7G2069 methyltransferase, bifunctional methyltransferase, m2G2069 methyltransferase, ribosomal large subunit methyltransferase, rlmK, RlmKL, SAV1081, Smu472, ycbY

Kimura, S.; Ikeuchi, Y.; Kitahara, K.; Sakaguchi, Y.; Suzuki, T.; Suzuki, T. Base methylations in the double-stranded RNA by a fused methyltransferase bearing unwinding activity (2012), Nucleic Acids Res., 40, 4071-4085.
Organisms: Escherichia coli, Neisseria meningitidis, Neisseria meningitidis MC58
Protein: gene rlmL, renamed rlmKL [Escherichia coli]; rlmK (Q9JYY8) (gene rlmK) [Neisseria meningitidis, Neisseria meningitidis MC58]
Natural substrates and products: the enzyme also catalyzes the N2-methylation of guanine2445 in 23S rRNA, RlmL activity, reaction of EC 2.1.1.173 [Escherichia coli]; S-adenosyl-L-methionine + guanine2069 in 23S rRNA -> S-adenosyl-L-homocysteine + N7-methylguanine2069 in 23S rRNA (RlmK activity in helix 74 of Escherichia coli 23S rRNA) [Escherichia coli, Neisseria meningitidis, Neisseria meningitidis MC58]
Cofactors: S-adenosyl-L-methionine [Escherichia coli]
Function: malfunction (Neisseria meningitidis rlmL and rlmK homologues rescue m2G2445 and m7G2069 formation, respectively, in the Escherichia coli DELTArlmKL strain) [Escherichia coli]; malfunction (Neisseria meningitidis rlmL and rlmK homologues rescue m2G2445 and m7G2069 formation, respectively, in the Escherichia coli DELTArlmKL strain, overview) [Neisseria meningitidis]; physiological function (rlmKL encodes a fused methyltransferase responsible for forming both m7G2069 and m2G2445, the N-terminal RlmL activity for m2G2445 formation is significantly enhanced by the C-terminal RlmK. RlmKL has an unwinding activity of Helix 74, facilitating cooperative methylations of m7G2069 and m2G2445 during biogenesis of 50S subunit. For unwinding single-stranded RNA is a good substrate for RlmKL, substrate speccificity, overview. RlmKL is involved in the efficient assembly of 50S subunit in a mutant strain lacking an RNA helicase deaD) [Escherichia coli]
Variants: D195A (site-directed mutagenesis, the mutation does not affect the methylation activity) [Escherichia coli]; D568A (site-directed mutagenesis, the D568A mutation in the C-terminal domain does not rescue m7G2069 formation, but m2G2445 is efficiently formed in this mutant) [Escherichia coli]; D597A (site-directed mutagenesis, the mutation does not affect the methylation activity) [Escherichia coli]; N309A (site-directed mutagenesis, the N309A mutation in the NTD impairs m2G2445 formation, but rescues m7G2069 formation) [Escherichia coli]; N397A (site-directed mutaagenesis, the N397A mutant exhibits no m2G2445 formation but rescues m7G2069 formation) [Escherichia coli]; R530A (site-directed mutagenesis, the mutation does not affect the methylation activity) [Escherichia coli]
pH optimum: 7.5 (assay at) [Escherichia coli]
Temperature optimum: 37 °C (assay at) [Escherichia coli]
Cloning: gene rlmK, expression in Escherichia coli DELTArlmKL mutant [Neisseria meningitidis]; gene rlmL, renamed rlmKL, encodes a fused methyltransferase responsible for forming both m7G2069 and m2G2445 [Escherichia coli]
Names used: rlmK [Escherichia coli, Neisseria meningitidis]; RlmKL [Escherichia coli]

Wang, K.T.; Desmolaize, B.; Nan, J.; Zhang, X.W.; Li, L.F.; Douthwaite, S.; Su, X.D. Structure of the bifunctional methyltransferase YcbY (RlmKL) that adds the m7G2069 and m2G2445 modifications in Escherichia coli 23S rRNA (2012), Nucleic Acids Res., 40, 5138-5148.
Organisms: Escherichia coli, Escherichia coli BW25113, Streptococcus mutans
Protein: gene rlmKL or ycbY [Escherichia coli, Escherichia coli BW25113]
Natural substrates and products: the bifunctional methyltransferase YcbY, i.e. RlmKL, adds the m7G2069 and m2G2445 modifications in Escherichia coli 23S rRNA, recognition of dual rRNA targets by YcbY [Escherichia coli, Escherichia coli BW25113]; S-adenosyl-L-methionine + guanine2069 in 23S rRNA -> S-adenosyl-L-homocysteine + N7-methylguanine2069 in 23S rRNA (RlmK activity in helix 74 of Escherichia coli 23S rRNA) [Escherichia coli, Escherichia coli BW25113]; S-adenosyl-L-methionine + guanine2069 in 23S rRNA -> S-adenosyl-L-homocysteine + N7-methylguanine2069 in 23S rRNA [Streptococcus mutans]
Substrates and products: the enzyme also catalyzes the N2-methylation of guanine2445 in 23S rRNA, RlmL activity, reaction of EC 2.1.1.173. Product identification by mass spectrometry [Escherichia coli, Escherichia coli BW25113]; Smu472 does not target G2445, and this nucleotide remains unmodified in Gram-positive rRNAs. Product identification by mass spectrometry [Streptococcus mutans]; S-adenosyl-L-methionine + guanine2069 in 23S rRNA -> S-adenosyl-L-homocysteine + N7-methylguanine2069 in 23S rRNA (RlmK activity in helix 74 of Escherichia coli 23S rRNA, methylation sites in the peptidyl transferase region of Escherichia coli 23S rRNA. structure, overview) [Escherichia coli, Escherichia coli BW25113]; S-adenosyl-L-methionine + guanine2069 in 23S rRNA -> S-adenosyl-L-homocysteine + N7-methylguanine2069 in 23S rRNA (methylation sites in the peptidyl transferase region of Escherichia coli 23S rRNA. structure, overview) [Streptococcus mutans]
Cofactors: S-adenosyl-L-methionine [Escherichia coli, Streptococcus mutans]
Function: evolution (the enzyme is a member of the COG1092 family, evolutionary implications of the apparent emergence of Escherichia coli YcbY from the fusion of Streptococcus mutans Smu472 and Smu776 orthologues are considered, Streptococcus mutans proteins Smu472 and Smu776 are respectively Gram-positive orthologs of the N- and C-halves of YcbY) [Escherichia coli, Streptococcus mutans]; physiological function (the YcbY enzyme is a methyltransferase catalyzing two mechanistically different types of RNA modification. The N-terminal region of YcbY adds the m2G2445 modification, while the C-terminal region of YcbY is responsible for the m7G2069 methylation on the opposite side of the same helix, H74. YcbY enzyme is an example of a methyltransferase catalyzing two mechanistically different types of RNA modification) [Escherichia coli]
Variants: generation of a ycbY knock-out strain, completely inactive in methylation, from Escherichia coli strain BW25113 and complementation with active ycbY [Escherichia coli]
Subunits: structure comparisons with Streptococcus mutans proteins Smu472 and Smu776, the active site and their folding patterns respectively resemble each other, overview [Escherichia coli]; structure comparisosns of Streptococcus mutans proteins Smu472 and Smu776 with Escherichia coli RlmKL protein, the active site and their folding patterns respectively resemble each other, overview [Streptococcus mutans]
Crystal structure: purified recombinant Smu472, in presence of S-adenosyl-L-methionine and S-adenosyl-L-homocysteine, hanging drop or sitting drop vapor diffusion method, 16°C, X-ray diffraction structure determination and analysis [Streptococcus mutans]; purified recombinant YcbY, in presence of S-adenosyl-L-methionine and S-adenosyl-L-homocysteine, hanging drop or sitting drop vapor diffusion method, 16°C, X-ray diffraction structure determination and analysis [Escherichia coli]
Cloning: expression of His-tagged Smu472 in Escherichiac coli strain BL21(DE3) [Streptococcus mutans]; gene ycbY, DNA and amino acid sequence determination and analysis, expression of His-tagged YcbY in Escherichiac coli strain BL21(DE3) [Escherichia coli]
Purification: recombinant His-tagged Smu472 from Escherichiac coli strain BL21(DE3) by nickel affinity chromatography [Streptococcus mutans]; recombinant His-tagged YcbY from Escherichiac coli strain BL21(DE3) by nickel affinity chromatography [Escherichia coli]
Names used: bifunctional methyltransferase [Escherichia coli]; m2G2069 methyltransferase [Streptococcus mutans]; ribosomal large subunit methyltransferase [Escherichia coli]; RlmKL [Escherichia coli]; Smu472 [Streptococcus mutans]; ycbY [Escherichia coli]

Kita, S.; Tanaka, Y.; Hirano, N.; Kimura, S.; Suzuki, T.; Suzuki, T.; Yao, M.; Tanaka, I. Crystal structure of a putative methyltransferase SAV1081 from Staphylococcus aureus (2013), Protein Pept. Lett., 20, 530-537.
Organisms: Staphylococcus aureus
Substrates and products: the enzyme also catalyzes the N2-methylation of guanine2445 in 23S rRNA, reaction of EC 2.1.1.173; S-adenosyl-L-methionine + guanine2069 in 23S rRNA -> S-adenosyl-L-homocysteine + N7-methylguanine2069 in 23S rRNA
Cofactors: S-adenosyl-L-methionine
Function: evolution (SAV1081 belongs to te cluster of orthologous groups (COG) 1092, functional classification, overview)
Subunits: domain organization, overview
Crystal structure: crystal structure analysis, overview
Names used: SAV1081